Reaction: PMF [side 1] + Peptide [side 1] = PMF [side 2] + Peptide [side 2]
Mass and charge balanced. Transport between compartments.
Compounds:
- PMF (MNXM01; mnx:PMF), H, charge 1, SMILES [H+]
- Peptide (MNXM729066; seedM:cpd11608)

The same reaction in each source database:
- ModelSEED: H+ [outside] + Peptide [outside] = H+ [inside] + Peptide [inside]

Names: Peptide transporter PTR2; PTR2_3; peptide transport in via proton symport

Source identifiers: ModelSEED rxn09664
MetaNetX MNXR145942
